Ortholog: guanine nucleotide-binding protein subunit alpha-13
KEGG ortholog K04639
Symbol: GNA13

Pathways
- cGMP-PKG signaling pathway (map04022)
- Sphingolipid signaling pathway (map04071)
- Phospholipase D signaling pathway (map04072)
- Hormone signaling (map04081)
- Vascular smooth muscle contraction (map04270)
- Apelin signaling pathway (map04371)
- Platelet activation (map04611)
- Long-term depression (map04730)
- Regulation of actin cytoskeleton (map04810)
- Parathyroid hormone synthesis, secretion and action (map04928)
- Pathogenic Escherichia coli infection (map05130)
- Human cytomegalovirus infection (map05163)
- Pathways in cancer (map05200)

Diseases
- Diffuse large B-cell lymphoma, not otherwise specified (H02434)

Functional classification
- KEGG Orthology (KO) > Brite Hierarchies > Protein families: signaling and cellular processes > Exosome
- KEGG Orthology (KO) > Brite Hierarchies > Protein families: signaling and cellular processes > GTP-binding proteins
- Exosome > Exosomal proteins > Exosomal proteins of haemopoietic cells  (B-cell, T-cell, DC-cell, reticulocyte, and mast cell)
- Exosome > Exosomal proteins > Exosomal proteins of colorectal cancer cells
- GTP-binding proteins > Heterotrimeric G-proteins > Alpha Subunits > Alpha type 4 (G12/13)

Genes in model organisms
- Homo sapiens (human): GNA13
- Mus musculus (house mouse): Gna13
- Rattus norvegicus (rat): Gna13
- Danio rerio (zebrafish): gna13a, gna13b

References
- Strathmann M et al. Diversity of the G-protein family: sequences from five additional alpha subunits in the mouse. Proc Natl Acad Sci U S A 86:7407-9 (1989) PMID:2508088
- Kabouridis PS et al. Expression of GTP-binding protein alpha subunits in human thymocytes. Mol Cell Biochem 144:45-51 (1995) PMID:7791744
